EC 1.8.5.7: glutathionyl-hydroquinone reductase

Reaction catalysed:
- 2-(glutathione-S-yl)-hydroquinone + glutathione = hydroquinone + glutathione disulfide
Comments:
- This type of enzymes, which are found in bacteria, halobacteria, fungi, and plants, catalyze the glutathione-dependent reduction of glutathionyl-hydroquinones.
- The enzyme from the bacterium Sphingobium chlorophenolicum can act on halogenated substrates such as 2,6-dichloro-3-(glutathione-S-yl)-hydroquinone and 2,3,5-trichloro-6-(glutathione-S-yl)-hydroquinone.
- Substrates for these enzymes are often formed spontaneously by interaction of benzoquinones with glutathione.
Class: Oxidoreductases (EC 1.-.-.-) > Acting on a sulfur group of donors (EC 1.8.-.-) > With a quinone or similar compound as acceptor (EC 1.8.5.-)
Rhea reactions: 2-(glutathione-S-yl)-hydroquinone + glutathione = hydroquinone + glutathione disulfide (RHEA:51936)

Swiss-Prot proteins (2 in 2 organisms):
- Escherichia coli (strain K12): yqjG (P42620)
- Sphingobium chlorophenolicum: pcpF (Q8KN33)
